Module: GPI-anchor remodeling
KEGG module M00983
Class: Pathway modules > Glycan metabolism > Glycan biosynthesis

Reaction steps
Step 1: C22970 => C22971. C22970 + H2O <=> C22971 + Hexadecanoic acid (R13398, EC 3.-.-.-); catalysed by GPI inositol-deacylase (PGAP1, K05294). Genes: human PGAP1; budding yeast BST1; Arabidopsis AT3G27325.
Step 2: C22971 => C22963. C22971 + H2O <=> C22963 + Ethanolamine phosphate (R13399, EC 3.1.-.-); catalysed by ethanolamine phosphate phosphodiesterase (MPPE1, PGAP5, K23362). Genes: human MPPE1; budding yeast CDC1, TED1; Arabidopsis AT1G53710.
Step 3: C22963 => C22964. C22963 + H2O <=> C22964 + Unsaturated fatty acid (R13394, EC 3.1.1.-); catalysed by post-GPI attachment to proteins factor 3 (PGAP3, PER1, K23553). Genes: human PGAP3; budding yeast PER1; Arabidopsis AT1G16560, AT5G62130.
Step 4: C22964 => C22965. C22964 + Stearoyl-CoA <=> C22965 + CoA (R13396, EC 2.3.1.-); catalysed by post-GPI attachment to proteins factor 2 (PGAP2, K23552). Genes: human PGAP2.

Required orthologs, block by block
Step 1: GPI inositol-deacylase (PGAP1, K05294)
Step 2: ethanolamine phosphate phosphodiesterase (MPPE1, PGAP5, K23362)
Step 3: post-GPI attachment to proteins factor 3 (PGAP3, PER1, K23553)
Step 4: post-GPI attachment to proteins factor 2 (PGAP2, K23552)

Logical definition
K05294 K23362 K23553 K23552

Organisms with the complete set
- 719 genomes: Animals 701, Other 18
- Including Homo sapiens (human), Mus musculus (house mouse), Drosophila melanogaster (fruit fly)

Pathways
- Glycosylphosphatidylinositol (GPI)-anchor biosynthesis (map00563)
- Metabolic pathways (map01100)

References
- Kinoshita T. Biosynthesis and biology of mammalian GPI-anchored proteins. Open Biol 10:190290 (2020) doi:10.1098/rsob.190290
- Fujita M. [Biosynthesis and remodeling of GPI-anchored proteins]. Seikagaku 85:985-95 (2013)
